Pathway: UDP-N-acetyl-alpha-D-glucosamine biosynthesis
Organism: Shewanella pealeana (strain ATCC 700345 / ANG-SQ1)

Class: Nucleotide-sugar biosynthesis

Sub-pathway: N-acetyl-alpha-D-glucosamine 1-phosphate from alpha-D-glucosamine 6-phosphate (route II)
Step 2 of 2: Bifunctional protein GlmU, gene glmU (Spea_4237), UniProt A8HAG0, EC 2.7.7.23, 2.3.1.157
  alpha-D-glucosamine 1-phosphate + acetyl-CoA = N-acetyl-alpha-D-glucosamine 1-phosphate + CoA + H(+) [RHEA:13725]
  N-acetyl-alpha-D-glucosamine 1-phosphate + UTP + H(+) = UDP-N-acetyl-alpha-D-glucosamine + diphosphate [RHEA:13509]
  Cofactors: Mg(2+)
  Location: Cytoplasm
  Function: Catalyzes the last two sequential reactions in the de novo biosynthetic pathway for UDP-N-acetylglucosamine (UDP-GlcNAc). The C-terminal domain catalyzes the transfer of acetyl group from acetyl coenzyme A to glucosamine-1-phosphate (GlcN-1-P) to produce N-acetylglucosamine-1-phosphate (GlcNAc-1-P), which is converted into UDP-GlcNAc by the transfer of uridine 5-monophosphate (from uridine 5-triphosphate), a reaction catalyzed by the N-terminal domain.
  Evidence for the pathway: by sequence model

Sub-pathway: UDP-N-acetyl-alpha-D-glucosamine from N-acetyl-alpha-D-glucosamine 1-phosphate
Step 1 of 1: Bifunctional protein GlmU, gene glmU (Spea_4237), UniProt A8HAG0, EC 2.7.7.23, 2.3.1.157
  alpha-D-glucosamine 1-phosphate + acetyl-CoA = N-acetyl-alpha-D-glucosamine 1-phosphate + CoA + H(+) [RHEA:13725]
  N-acetyl-alpha-D-glucosamine 1-phosphate + UTP + H(+) = UDP-N-acetyl-alpha-D-glucosamine + diphosphate [RHEA:13509]
  Cofactors: Mg(2+)
  Location: Cytoplasm
  Function: Catalyzes the last two sequential reactions in the de novo biosynthetic pathway for UDP-N-acetylglucosamine (UDP-GlcNAc). The C-terminal domain catalyzes the transfer of acetyl group from acetyl coenzyme A to glucosamine-1-phosphate (GlcN-1-P) to produce N-acetylglucosamine-1-phosphate (GlcNAc-1-P), which is converted into UDP-GlcNAc by the transfer of uridine 5-monophosphate (from uridine 5-triphosphate), a reaction catalyzed by the N-terminal domain.
  Evidence for the pathway: by sequence model
